PI3K/PTEN/Akt/mTOR-cascade (Modified according to Cingarlini et al[] and McCubrey et al[])
Neuroendocrine differentiation: The mysterious fellow of colorectal cancer. Britta Kleist, et al. World J Gastroenterol. 2015 Nov 7;21(41):11740-11747. PMC4631973, F1

The PI3K/PTEN/Akt/mTOR-cascade (Modified according to Cingarlini et al[] and McCubrey et al[]). Phosphatidylinositol-3-kinase (PI3K) is a heterodimeric protein with an p85-kDA regulatory subunit and a p110α-kDa catalytic subunit (PIK3CA). PI3K phosphorylates membrane phospholipids, thereby forming the second messenger lipids phosphatidylinositol 3,4-biphosphate (PIP2) and phosphatidylinositol 3,4,5-triphosphate (PIP3). Pleckstrin-homology (PH) domain of kinase Akt binds to PIP3, thereby promoting activation of Akt via phosphorylation by phosphotidylinositide-dependent kinase 1 (PDK1, not displayed in the Figure). Akt inhibits tuberous sclerosis 2 (TSC2 or tuberin) function through direct phosphorylation. TSC2 phosphorylation by Akt represses activity of the TSC1/TSC2 complex, allowing the small GTPase Rheb to activate the protein kinase function of mTOR (mammalian target of rapamycin). mTOR forms the catalytic core of the mTORC1 complex, which comprises additionally Raptor (Regulatory associated protein of mTOR) adaptor protein, DEPTOR (DEP domain containing mTOR-interacting protein), mLST8 (member of the Lethal-with-Sec-Thirteen gene family), FKBP38 (FK506 binding protein 38), and PRAS40 (proline-rich Akt substrate 40 kDa protein). Activated mTOR phosphorylates p70S6K, which induces a negative feedback loop uncoupling IRS-1 (insulin receptor substrate-1) from PI3K, thus preventing further signal transduction through this pathway. Negative regulation of the PI3K pathway is primarily accomplished though the PTEN tumor suppressor protein, which dephosphorylates phosphoinositide substrates as PIP3. Expression of PTEN is regulated by microRNA miR-21.

Candidate Homo sapiens genes, from OCR of the figure and alias matching: IGF1, IRS1, PTEN, TSC2, TSC1, RHEB, DEPTOR, MLST8
